L-carnitine degradation III in Streptomyces coelicolor A3(2)
Subsystem of Sco-GEM, a genome-scale metabolic model of Streptomyces coelicolor A3(2). It holds 1 reaction and 1 gene.
The model file names no subsystems; reactions are grouped by the subsystem or pathway that their identifiers have in BiGG, VMH, KEGG or MetaCyc, so a group may be only a fragment of its pathway.

reaction | equation | compartment | EC | gene rule | PMID
CARNMOx: carnitine monooxygenase (NADH) | L-carnitine + H+ + NADH + O2 → (3R)-3-Hydroxy-4-oxobutanoate + H2O + NAD+ + trimethylamine | cytoplasm | - | G_SCO2222 [SCO2222] | -